Pathway: GMP biosynthesis
Organism: Acinetobacter baylyi (strain ATCC 33305 / BD413 / ADP1)

Class: Purine metabolism

Sub-pathway: GMP from XMP (L-Gln route)
Step 1 of 1: GMP synthase [glutamine-hydrolyzing], gene guaA (ACIAD0151), UniProt Q6FFN2, EC 6.3.5.2
  XMP + L-glutamine + ATP + H2O = GMP + L-glutamate + AMP + diphosphate + 2 H(+) [RHEA:11680]
  Evidence for the pathway: by sequence model
